EC 3.1.3.48: protein-tyrosine-phosphatase (BRENDA) (part 21 of 26)
Reaction: [a protein]-tyrosine phosphate + H2O = [a protein]-tyrosine + phosphate

Protein in Thermococcus kodakarensis: Tk-ptp (Q8X270) (i.e. Pyrococcus kodakaraensis) [Yun 2018]
Natural substrates and products in Thermococcus kodakarensis: [a protein]-tyrosine phosphate + H2O -> [a protein]-tyrosine + phosphate [Yun 2018]
Substrates and products in Thermococcus kodakarensis: 6,8-difluoro-4-methylumbelliferyl phosphate + H2O -> 6,8-difluoro-4-methylumbelliferone + phosphate [Yun 2018]; the enzyme shows dual specificity, protein tyrosine/serine/threonine phosphatase activity [Yun 2018]
Inhibitors (-) in Thermococcus kodakarensis: Sodium vanadate (a PTP inhibitor targeting the catalytic site pocket. Vanadate is anchored in the active site of Tk-PTP(form II), stabilized by electrostatic interaction with the guanidinium group of Arg109 and by its oxygen atom-mediated hydrogen bonds with the main chain amides of Met94, Gly95, Leu97, Gly98, and Arg99. The Tk-PTP(form II) P-loop is structurally similar to those of catalytically active DUSP proteins) [Yun 2018]
KM in Thermococcus kodakarensis: 0.023 mM for 6,8-difluoro-4-methylumbelliferyl phosphate (pH 5.0, 60°C, mutant E132A) [Yun 2018]; 0.0274 mM for 6,8-difluoro-4-methylumbelliferyl phosphate (pH 5.0, 60°C, mutant D63A) [Yun 2018]; 0.0658 mM for 6,8-difluoro-4-methylumbelliferyl phosphate (pH 5.0, 20°C, mutant E132A) [Yun 2018]; 0.0666 mM for 6,8-difluoro-4-methylumbelliferyl phosphate (pH 5.0, 20°C, mutant D63A) [Yun 2018]; 0.0682 mM for 6,8-difluoro-4-methylumbelliferyl phosphate (pH 5.0, 20°C, mutant G95A) [Yun 2018]; 0.106 mM for 6,8-difluoro-4-methylumbelliferyl phosphate (pH 5.0, 60°C, mutant G95A) [Yun 2018]; 0.135 mM for 6,8-difluoro-4-methylumbelliferyl phosphate (pH 5.0, 60°C, mutant Q136A) [Yun 2018]; 0.15 mM for 6,8-difluoro-4-methylumbelliferyl phosphate (pH 5.0, 60°C, mutant E132Q) [Yun 2018]; 0.223 mM for 6,8-difluoro-4-methylumbelliferyl phosphate (pH 5.0, 60°C, mutant D63N/E132A) [Yun 2018]; 0.251 mM for 6,8-difluoro-4-methylumbelliferyl phosphate (pH 5.0, 60°C, mutant E132L) [Yun 2018]; 0.252 mM for 6,8-difluoro-4-methylumbelliferyl phosphate (pH 5.0, 60°C, mutant D63N) [Yun 2018]; 0.258 mM for 6,8-difluoro-4-methylumbelliferyl phosphate (pH 5.0, 60°C, mutant R124E) [Yun 2018]; 0.276 mM for 6,8-difluoro-4-methylumbelliferyl phosphate (pH 5.0, 60°C, wild-type enzyme) [Yun 2018]; 0.301 mM for 6,8-difluoro-4-methylumbelliferyl phosphate (pH 5.0, 60°C, mutant R124A) [Yun 2018]; 0.307 mM for 6,8-difluoro-4-methylumbelliferyl phosphate (pH 5.0, 20°C, mutant E132Q) [Yun 2018]; 0.363 mM for 6,8-difluoro-4-methylumbelliferyl phosphate (pH 5.0, 20°C, mutant Q136A) [Yun 2018]; 0.363 mM for 6,8-difluoro-4-methylumbelliferyl phosphate (pH 5.0, 20°C, mutant R124E) [Yun 2018]; 0.466 mM for 6,8-difluoro-4-methylumbelliferyl phosphate (pH 5.0, 20°C, mutant D63N/E132A) [Yun 2018]; 0.56 mM for 6,8-difluoro-4-methylumbelliferyl phosphate (pH 5.0, 20°C, mutant D63N) [Yun 2018]; 0.611 mM for 6,8-difluoro-4-methylumbelliferyl phosphate (pH 5.0, 20°C, mutant R124A) [Yun 2018]; 0.719 mM for 6,8-difluoro-4-methylumbelliferyl phosphate (pH 5.0, 20°C, wild-type enzyme) [Yun 2018]; 0.862 mM for 6,8-difluoro-4-methylumbelliferyl phosphate (pH 5.0, 20°C, mutant E132L) [Yun 2018]
kcat in Thermococcus kodakarensis: 0.0143 s-1 for 6,8-difluoro-4-methylumbelliferyl phosphate (pH 5.0, 20°C, mutant D63N) [Yun 2018]; 0.0371 s-1 for 6,8-difluoro-4-methylumbelliferyl phosphate (pH 5.0, 20°C, mutant R124E) [Yun 2018]; 0.0415 s-1 for 6,8-difluoro-4-methylumbelliferyl phosphate (pH 5.0, 20°C, mutant D63A) [Yun 2018]; 0.0652 s-1 for 6,8-difluoro-4-methylumbelliferyl phosphate (pH 5.0, 20°C, mutant D63N/E132A) [Yun 2018]; 0.102 s-1 for 6,8-difluoro-4-methylumbelliferyl phosphate (pH 5.0, 20°C, mutant Q136A) [Yun 2018]; 0.188 s-1 for 6,8-difluoro-4-methylumbelliferyl phosphate (pH 5.0, 60°C, mutant R124E) [Yun 2018]; 0.197 s-1 for 6,8-difluoro-4-methylumbelliferyl phosphate (pH 5.0, 20°C, mutant E132L) [Yun 2018]; 0.248 s-1 for 6,8-difluoro-4-methylumbelliferyl phosphate (pH 5.0, 20°C, mutant R124A) [Yun 2018]; 0.46 s-1 for 6,8-difluoro-4-methylumbelliferyl phosphate (pH 5.0, 60°C, mutant Q136A) [Yun 2018]; 0.591 s-1 for 6,8-difluoro-4-methylumbelliferyl phosphate (pH 5.0, 20°C, mutant E132A) [Yun 2018]; 0.688 s-1 for 6,8-difluoro-4-methylumbelliferyl phosphate (pH 5.0, 60°C, mutant D63N/E132A) [Yun 2018]; 1.29 s-1 for 6,8-difluoro-4-methylumbelliferyl phosphate (pH 5.0, 60°C, mutant D63A) [Yun 2018]; 1.59 s-1 for 6,8-difluoro-4-methylumbelliferyl phosphate (pH 5.0, 60°C, mutant R124A) [Yun 2018]; 2.92 s-1 for 6,8-difluoro-4-methylumbelliferyl phosphate (pH 5.0, 60°C, mutant D63N) [Yun 2018]; 2.97 s-1 for 6,8-difluoro-4-methylumbelliferyl phosphate (pH 5.0, 60°C, mutant E132L) [Yun 2018]; 3.83 s-1 for 6,8-difluoro-4-methylumbelliferyl phosphate (pH 5.0, 60°C, mutant E132A) [Yun 2018]; 4.17 s-1 for 6,8-difluoro-4-methylumbelliferyl phosphate (pH 5.0, 20°C, mutant G95A) [Yun 2018]; 4.74 s-1 for 6,8-difluoro-4-methylumbelliferyl phosphate (pH 5.0, 20°C, wild-type enzyme) [Yun 2018]; 5.64 s-1 for 6,8-difluoro-4-methylumbelliferyl phosphate (pH 5.0, 20°C, mutant E132Q) [Yun 2018]; 8.82 s-1 for 6,8-difluoro-4-methylumbelliferyl phosphate (pH 5.0, 60°C, mutant E132Q) [Yun 2018]; 30 s-1 for 6,8-difluoro-4-methylumbelliferyl phosphate (pH 5.0, 60°C, wild-type enzyme) [Yun 2018]; 35.8 s-1 for 6,8-difluoro-4-methylumbelliferyl phosphate (pH 5.0, 60°C, mutant G95A) [Yun 2018]
kcat/KM in Thermococcus kodakarensis: 0.102 mM-1 s-1 for 6,8-difluoro-4-methylumbelliferyl phosphate (pH 5.0, 20°C, mutant R124E) [Yun 2018]; 0.14 mM-1 s-1 for 6,8-difluoro-4-methylumbelliferyl phosphate (pH 5.0, 20°C, mutant D63N/E132A) [Yun 2018]; 0.229 mM-1 s-1 for 6,8-difluoro-4-methylumbelliferyl phosphate (pH 5.0, 20°C, mutant E132L) [Yun 2018]; 0.281 mM-1 s-1 for 6,8-difluoro-4-methylumbelliferyl phosphate (pH 5.0, 20°C, mutant Q136A) [Yun 2018]; 0.406 mM-1 s-1 for 6,8-difluoro-4-methylumbelliferyl phosphate (pH 5.0, 20°C, mutant R124A) [Yun 2018]; 0.623 mM-1 s-1 for 6,8-difluoro-4-methylumbelliferyl phosphate (pH 5.0, 20°C, mutant D63A) [Yun 2018]; 0.729 mM-1 s-1 for 6,8-difluoro-4-methylumbelliferyl phosphate (pH 5.0, 60°C, mutant R124E) [Yun 2018]; 3.09 mM-1 s-1 for 6,8-difluoro-4-methylumbelliferyl phosphate (pH 5.0, 60°C, mutant D63N/E132A) [Yun 2018]; 3.41 mM-1 s-1 for 6,8-difluoro-4-methylumbelliferyl phosphate (pH 5.0, 60°C, mutant Q136A) [Yun 2018]; 5.28 mM-1 s-1 for 6,8-difluoro-4-methylumbelliferyl phosphate (pH 5.0, 60°C, mutant R124A) [Yun 2018]; 6.59 mM-1 s-1 for 6,8-difluoro-4-methylumbelliferyl phosphate (pH 5.0, 20°C, wild-type enzyme) [Yun 2018]; 8.98 mM-1 s-1 for 6,8-difluoro-4-methylumbelliferyl phosphate (pH 5.0, 20°C, mutant E132A) [Yun 2018]; 11.6 mM-1 s-1 for 6,8-difluoro-4-methylumbelliferyl phosphate (pH 5.0, 60°C, mutant D63N) [Yun 2018]; 11.8 mM-1 s-1 for 6,8-difluoro-4-methylumbelliferyl phosphate (pH 5.0, 60°C, mutant E132L) [Yun 2018]; 18.4 mM-1 s-1 for 6,8-difluoro-4-methylumbelliferyl phosphate (pH 5.0, 20°C, mutant E132Q) [Yun 2018]; 47.1 mM-1 s-1 for 6,8-difluoro-4-methylumbelliferyl phosphate (pH 5.0, 60°C, mutant D63A) [Yun 2018]; 58.8 mM-1 s-1 for 6,8-difluoro-4-methylumbelliferyl phosphate (pH 5.0, 60°C, mutant E132Q) [Yun 2018]; 61.1 mM-1 s-1 for 6,8-difluoro-4-methylumbelliferyl phosphate (pH 5.0, 20°C, mutant G95A) [Yun 2018]; 109 mM-1 s-1 for 6,8-difluoro-4-methylumbelliferyl phosphate (pH 5.0, 60°C, wild-type enzyme) [Yun 2018]; 167 mM-1 s-1 for 6,8-difluoro-4-methylumbelliferyl phosphate (pH 5.0, 60°C, mutant E132A) [Yun 2018]; 255 mM-1 s-1 for 6,8-difluoro-4-methylumbelliferyl phosphate (pH 5.0, 20°C, mutant D63N) [Yun 2018]; 338 mM-1 s-1 for 6,8-difluoro-4-methylumbelliferyl phosphate (pH 5.0, 60°C, mutant G95A) [Yun 2018]
Function in Thermococcus kodakarensis: Tk-PTP adopts a common dual-specificity phosphatase (DUSP) fold, but it undergoes an atypical temperature-dependent conformational change in its P-loop and alpha4-alpha5 loop regions, switching between the inactive and active forms. Tk-PTP contains a PTP signature motif HCxxGxxR, HC93MGGLGR99 in Tk-PTP constituting the phosphate binding loop (or simply called P-loop), contains the catalytic cysteine residue (Cys93) that functions as a nucleophile for dephosphorylation and the conserved arginine residue (Arg99) that anchors the phosphate group of the substrate during the enzyme reaction. Tk-PTP contains dual general acid/base residues, Asp63 or Glu132. Structural analysis of the conformation of the P-loop of Tk-PTP(form I), structure comparisons of PTPs, structure-function analysis of the two enzyme forms, overview. Molecular dynamics simulations [Yun 2018]
Variants in Thermococcus kodakarensis: C93S (site-directed mutagenesis, inactive mutant) [Yun 2018]; D63A (site-directed mutagenesis, the mutant shows reduced activity compared to wild-type) [Yun 2018]; D63N (site-directed mutagenesis, the mutant shows reduced activity compared to wild-type) [Yun 2018]; D63N/E132A (site-directed mutagenesis, the mutant shows reduced activity compared to wild-type) [Yun 2018]; E132A (site-directed mutagenesis, the mutant shows about 1.5fold increased activity compared to wild-type) [Yun 2018]; E132L (site-directed mutagenesis, the mutant shows reduced activity compared to wild-type) [Yun 2018]; E132Q (site-directed mutagenesis, the mutant shows about 2.5fold increased activity compared to wild-type) [Yun 2018]; G95A (site-directed mutagenesis, the mutant shows about 10fold increased activity compared to wild-type) [Yun 2018]; Q136A (site-directed mutagenesis, the mutant shows reduced activity compared to wild-type) [Yun 2018]; R124A (site-directed mutagenesis, the mutant shows reduced activity compared to wild-type) [Yun 2018]; R124E (site-directed mutagenesis, the mutant shows reduced activity compared to wild-type) [Yun 2018]
pH optimum in Thermococcus kodakarensis: 4.5-5 [Yun 2018]
Temperature optimum in Thermococcus kodakarensis: 80 °C [Yun 2018]
Thermal stability in Thermococcus kodakarensis: the hyperthermostability of Tk-PTP depends on its intramolecular hydrophobic interactions, structure comparisons, overview [Yun 2018]; 60 °C (the enzymatic activity of Tk-PTP is not affected by pre-heating the protein at 60°C for 3 h) [Yun 2018]
Crystal structure in Thermococcus kodakarensis: purified recombinant enzyme Tk-PTP(form I) Tk-PTP(form II) Tk-PTP(G95A), sitting-drop vapor diffusion method, for enzyme form I: mixing 0.001 ml of 10 mg/ml protein solution with 0.001 ml of precipitant solution containing 0.1 M sodium citrate, pH 5.4, 8% w/v PEG 10000, and 14% v/v dioxane, for enzyme form II: mixing of 0.001 ml of 10 mg/ml protein solution with 0.001 ml of precipitant solution containing 0.03 M citric acid, 0.07 M Bis-Tris propane, pH 7.6, 8% w/v PEG 3350, and 0.08 M spermine tetrahydrochloride, and for mutant Tk-PTP(G95A): mixing of 0.001 ml of 10 mg/ml protein solution with 0.001 ml of precipitant solution containing 0.1 M Bis-Tris, pH 6.25, and 0.8 M magnesium formate dehydrate, all at 18°C, X-ray diffraction structure determination and analysis at 1.7-2.3 A resolution, molecular replacement method, model building [Yun 2018]
Cloning in Thermococcus kodakarensis: recombinant expression of His-tagged wild-type and mutant enzymes in Escherichia coli strain BL21(DE3) RIL [Yun 2018]
Purification in Thermococcus kodakarensis: recombinant His-tagged wild-type and mutant enzymes from Escherichia coli strain BL21(DE3) RIL by nickel affinity chromatography, tag cleavage by thrombin, and gel filtration [Yun 2018]
Names used in Thermococcus kodakarensis: dual-specificity phosphatase [Yun 2018]; DUSP [Yun 2018]; cf. EC 3.1.3.16 [Yun 2018]; protein tyrosine phosphatase [Yun 2018]; PTP [Yun 2018]; Tk-PTP [Yun 2018]; TK0241 [Yun 2018]

Protein in Shewanella sp.: psychrophilic microorganism, recombinant enzyme [Tsuruta 2003]; studied in [Tsuruta 2004, Tsuruta 2005]; Q9S427 [Tsuruta 2008]
Reaction and mechanism in Shewanella sp.: [a protein]-tyrosine phosphate + H2O = [a protein]-tyrosine + phosphate (H148 acts as a general acid catalyst, D115 assists the protonation of the leaving group of a substrate, and D76 and D112 are involved in binding of magnesium ions) [Tsuruta 2004]; [a protein]-tyrosine phosphate + H2O = [a protein]-tyrosine + phosphate (arrangement of two metal ions, a phosphate ion, and amino acid residues in the catalytic site is identical to that of PS/Tpases) [Tsuruta 2005]
Substrates and products in Shewanella sp.: 4-nitrophenyl phosphate + H2O -> 4-nitrophenol + phosphate [Tsuruta 2003, Tsuruta 2004, Tsuruta 2008]
Metals and ions in Shewanella sp.: contains two metal ions per asymmetric unit, crystallization data [Tsuruta 2005]; Zn2+ (contains 1.79 mol of Zn2+ per mole) [Tsuruta 2008]
KM in Shewanella sp.: 0.28 mM for 4-nitrophenyl phosphate (pH 7.8, 18°C) [Tsuruta 2003]; 0.6 mM for 4-nitrophenyl phosphate (pH 7.8, 25°C) [Tsuruta 2003]; 1.18 mM for 4-nitrophenyl phosphate (pH 7.8, 2°C) [Tsuruta 2003]; 0.53 mM for 4-nitrophenyl phosphate (mutant H44N, GST fusion protein) [Tsuruta 2004]; 0.58 mM for 4-nitrophenyl phosphate (wild-type, GST fusion protein) [Tsuruta 2004]; 0.45 mM for 4-nitrophenyl phosphate (mutant enzyme I115F, in 50 mM MES-NaOH (pH 6.0), 2.5 mM MgCl2, at 5°C) [Tsuruta 2008]; 0.46 mM for 4-nitrophenyl phosphate (mutant enzyme I115L, in 50 mM MES-NaOH (pH 6.0), 2.5 mM MgCl2, at 5°C) [Tsuruta 2008]; 0.46 mM for 4-nitrophenyl phosphate (mutant enzyme I115M, in 50 mM MES-NaOH (pH 6.0), 2.5 mM MgCl2, at 5°C) [Tsuruta 2008]; 0.48 mM for 4-nitrophenyl phosphate (mutant enzyme V79I, in 50 mM MES-NaOH (pH 6.0), 2.5 mM MgCl2, at 5°C) [Tsuruta 2008]; 0.51 mM for 4-nitrophenyl phosphate (mutant enzyme L145A, in 50 mM MES-NaOH (pH 6.0), 2.5 mM MgCl2, at 5°C) [Tsuruta 2008]; 0.55 mM for 4-nitrophenyl phosphate (mutant enzyme V85F, in 50 mM MES-NaOH (pH 6.0), 2.5 mM MgCl2, at 5°C) [Tsuruta 2008]; 0.59 mM for 4-nitrophenyl phosphate (mutant enzyme L145V, in 50 mM MES-NaOH (pH 6.0), 2.5 mM MgCl2, at 5°C) [Tsuruta 2008]; 0.6 mM for 4-nitrophenyl phosphate (mutant enzyme I115V, in 50 mM MES-NaOH (pH 6.0), 2.5 mM MgCl2, at 5°C) [Tsuruta 2008]; 0.6 mM for 4-nitrophenyl phosphate (mutant enzyme V85M, in 50 mM MES-NaOH (pH 6.0), 2.5 mM MgCl2, at 5°C) [Tsuruta 2008]; 0.62 mM for 4-nitrophenyl phosphate (wild type enzyme, in 50 mM MES-NaOH (pH 6.0), 2.5 mM MgCl2, at 5°C) [Tsuruta 2008]; 0.66 mM for 4-nitrophenyl phosphate (mutant enzyme V79L, in 50 mM MES-NaOH (pH 6.0), 2.5 mM MgCl2, at 5°C) [Tsuruta 2008]; 0.71 mM for 4-nitrophenyl phosphate (mutant enzyme L145F, in 50 mM MES-NaOH (pH 6.0), 2.5 mM MgCl2, at 5°C) [Tsuruta 2008]; 0.8 mM for 4-nitrophenyl phosphate (mutant enzyme V85L, in 50 mM MES-NaOH (pH 6.0), 2.5 mM MgCl2, at 5°C) [Tsuruta 2008]; 0.83 mM for 4-nitrophenyl phosphate (mutant enzyme L145M, in 50 mM MES-NaOH (pH 6.0), 2.5 mM MgCl2, at 5°C) [Tsuruta 2008]; 2.4 mM for 4-nitrophenyl phosphate (mutant enzyme I307L, in 50 mM MES-NaOH (pH 6.0), 2.5 mM MgCl2, at 5°C) [Tsuruta 2008]; 4.01 mM for 4-nitrophenyl phosphate (mutant enzyme I307A, in 50 mM MES-NaOH (pH 6.0), 2.5 mM MgCl2, at 5°C) [Tsuruta 2008]; 5.03 mM for 4-nitrophenyl phosphate (mutant enzyme V79A, in 50 mM MES-NaOH (pH 6.0), 2.5 mM MgCl2, at 5°C) [Tsuruta 2008]; 6 mM for 4-nitrophenyl phosphate (mutant enzyme I307F, in 50 mM MES-NaOH (pH 6.0), 2.5 mM MgCl2, at 5°C) [Tsuruta 2008]
KM in Shewanella sp.: 6.3 mM for 4-nitrophenyl phosphate (mutant enzyme I307M, in 50 mM MES-NaOH (pH 6.0), 2.5 mM MgCl2, at 5°C) [Tsuruta 2008]
kcat in Shewanella sp.: 3.33 s-1 for 4-nitrophenyl phosphate (mutant enzyme V79A, in 50 mM MES-NaOH (pH 6.0), 2.5 mM MgCl2, at 5°C) [Tsuruta 2008]; 7.1 s-1 for 4-nitrophenyl phosphate (mutant enzyme I307A, in 50 mM MES-NaOH (pH 6.0), 2.5 mM MgCl2, at 5°C) [Tsuruta 2008]; 11 s-1 for 4-nitrophenyl phosphate (mutant enzyme I307F, in 50 mM MES-NaOH (pH 6.0), 2.5 mM MgCl2, at 5°C) [Tsuruta 2008]; 11.4 s-1 for 4-nitrophenyl phosphate (mutant enzyme L145V, in 50 mM MES-NaOH (pH 6.0), 2.5 mM MgCl2, at 5°C) [Tsuruta 2008]; 21.9 s-1 for 4-nitrophenyl phosphate (mutant enzyme L145A, in 50 mM MES-NaOH (pH 6.0), 2.5 mM MgCl2, at 5°C) [Tsuruta 2008]; 26 s-1 for 4-nitrophenyl phosphate (mutant enzyme I307L, in 50 mM MES-NaOH (pH 6.0), 2.5 mM MgCl2, at 5°C) [Tsuruta 2008]; 36.9 s-1 for 4-nitrophenyl phosphate (mutant enzyme I307M, in 50 mM MES-NaOH (pH 6.0), 2.5 mM MgCl2, at 5°C) [Tsuruta 2008]; 38.3 s-1 for 4-nitrophenyl phosphate (mutant enzyme V85F, in 50 mM MES-NaOH (pH 6.0), 2.5 mM MgCl2, at 5°C) [Tsuruta 2008]; 40.7 s-1 for 4-nitrophenyl phosphate (mutant enzyme V79L, in 50 mM MES-NaOH (pH 6.0), 2.5 mM MgCl2, at 5°C) [Tsuruta 2008]; 62.3 s-1 for 4-nitrophenyl phosphate (mutant enzyme V85M, in 50 mM MES-NaOH (pH 6.0), 2.5 mM MgCl2, at 5°C) [Tsuruta 2008]; 66.2 s-1 for 4-nitrophenyl phosphate (mutant enzyme V79I, in 50 mM MES-NaOH (pH 6.0), 2.5 mM MgCl2, at 5°C) [Tsuruta 2008]; 129 s-1 for 4-nitrophenyl phosphate (mutant enzyme L145F, in 50 mM MES-NaOH (pH 6.0), 2.5 mM MgCl2, at 5°C) [Tsuruta 2008]; 129.7 s-1 for 4-nitrophenyl phosphate (mutant enzyme V85L, in 50 mM MES-NaOH (pH 6.0), 2.5 mM MgCl2, at 5°C) [Tsuruta 2008]; 167.1 s-1 for 4-nitrophenyl phosphate (mutant enzyme L145M, in 50 mM MES-NaOH (pH 6.0), 2.5 mM MgCl2, at 5°C) [Tsuruta 2008]; 184.1 s-1 for 4-nitrophenyl phosphate (mutant enzyme I115L, in 50 mM MES-NaOH (pH 6.0), 2.5 mM MgCl2, at 5°C) [Tsuruta 2008]; 184.8 s-1 for 4-nitrophenyl phosphate (mutant enzyme I115V, in 50 mM MES-NaOH (pH 6.0), 2.5 mM MgCl2, at 5°C) [Tsuruta 2008]; 184.9 s-1 for 4-nitrophenyl phosphate (wild type enzyme, in 50 mM MES-NaOH (pH 6.0), 2.5 mM MgCl2, at 5°C) [Tsuruta 2008]; 223.7 s-1 for 4-nitrophenyl phosphate (mutant enzyme I115M, in 50 mM MES-NaOH (pH 6.0), 2.5 mM MgCl2, at 5°C) [Tsuruta 2008]; 262 s-1 for 4-nitrophenyl phosphate (mutant enzyme I115F, in 50 mM MES-NaOH (pH 6.0), 2.5 mM MgCl2, at 5°C) [Tsuruta 2008]
Specific activity in Shewanella sp.: thermodynamic parameters of enzyme [Tsuruta 2003]; 73.3 µmol/min/mg (pH 7.8, 25°C) [Tsuruta 2003]
Variants in Shewanella sp.: D112N (GST fusion protein, no enzymic activity) [Tsuruta 2004]; D115N (GST fusion protein, no enzymic activity) [Tsuruta 2004]; D76N (GST fusion protein, no enzymic activity) [Tsuruta 2004]; H148N (GST fusion protein, no enzymic activity) [Tsuruta 2004]; H44N (GST fusion protein, acitivity slightly lower than wild-type) [Tsuruta 2004]; H78N (GST fusion protein, 8fold reduction of activity compared to wild-type) [Tsuruta 2004]; I115A (no activity) [Tsuruta 2008]; I115F (the mutant enzyme possesses a higher kcat at low temperatures compared to the wild type enzyme, the thermostability of the I115F mutant enzyme exhibits higher catalytic efficiency than the wild type enzyme) [Tsuruta 2008]; I115L (the mutant enzyme possesses a kcat at low temperatures similar to the wild type enzyme) [Tsuruta 2008]; I115M (the mutant enzyme possesses a higher kcat at low temperatures compared to the wild type enzyme, the thermostability of the I115M mutant enzyme exhibits higher catalytic efficiency than the wild type enzyme) [Tsuruta 2008]; I115V (the mutant enzyme possesses a kcat at low temperatures similar to the wild type enzyme) [Tsuruta 2008]; I307A (the mutant enzyme possesses a lower kcat at low temperatures compared to the wild type enzyme) [Tsuruta 2008]; I307F (the mutant enzyme possesses a lower kcat at low temperatures compared to the wild type enzyme) [Tsuruta 2008]; I307L (the mutant enzyme possesses a lower kcat at low temperatures compared to the wild type enzyme) [Tsuruta 2008]; I307M (the mutant enzyme possesses a lower kcat at low temperatures compared to the wild type enzyme) [Tsuruta 2008]; L145A (the mutant enzyme possesses a lower kcat at low temperatures compared to the wild type enzyme) [Tsuruta 2008]; L145F (the mutant enzyme possesses a lower kcat at low temperatures compared to the wild type enzyme) [Tsuruta 2008]; L145M (the mutant enzyme possesses a lower kcat at low temperatures compared to the wild type enzyme) [Tsuruta 2008]; L145V (the mutant enzyme possesses a lower kcat at low temperatures compared to the wild type enzyme) [Tsuruta 2008]; V79A (the mutant enzyme possesses a lower kcat at low temperatures compared to the wild type enzyme) [Tsuruta 2008]; V79I (the mutant enzyme possesses a lower kcat at low temperatures compared to the wild type enzyme) [Tsuruta 2008]; V79L (the mutant enzyme possesses a lower kcat at low temperatures compared to the wild type enzyme) [Tsuruta 2008]; V79M (no activity) [Tsuruta 2008]
Variants in Shewanella sp.: V85A (no activity) [Tsuruta 2008]; V85F (the mutant enzyme possesses a lower kcat at low temperatures compared to the wild type enzyme) [Tsuruta 2008]; V85I (the mutant enzyme possesses a lower kcat at low temperatures compared to the wild type enzyme) [Tsuruta 2008]; V85L (the mutant enzyme possesses a lower kcat at low temperatures compared to the wild type enzyme) [Tsuruta 2008]; V85M (the mutant enzyme possesses a lower kcat at low temperatures compared to the wild type enzyme) [Tsuruta 2008]
Temperature optimum in Shewanella sp.: 30 °C [Tsuruta 2003]; 20 °C (high catalytic activity below 20 degrees) [Tsuruta 2005]
Temperature range in Shewanella sp.: 15 °C (10.8-33.2% of the activity at the optimal temperature) [Tsuruta 2003]
Thermal stability in Shewanella sp.: 30-40 °C (during a 60 min incubation at 30°C, the activity of the I115M mutant enzyme gradually decreases to 62%, whereas the activity of the I115F mutant decreases to 38%, at 40°C the activities decrease to 48% for I115M and 10% for I115F, the wild type enzyme maintains 80% and 75% activity after incubation at 30°C and 40°C for 60 min) [Tsuruta 2008]
Crystal structure in Shewanella sp.: native form and bound with a phosphate ion [Tsuruta 2005]; hanging drop vapour diffusion method, using a reservoir solution containing 30% (w/v) polyethylene glycol 4000, 0.2 M ammonium acetate, and 0.1 M Tris-HCl (pH 8.5) [Tsuruta 2008]
Cloning in Shewanella sp.: expressed in Escherichia coli AD494 (DE3) cells [Tsuruta 2008]
Purification in Shewanella sp.: recombinant enzyme [Tsuruta 2003]; Q-Sepharose column chromatography, cellulofine-HAP column chromatography, and Mono-Q column chromatography [Tsuruta 2008]
Names used in Shewanella sp.: CAPTPase [Tsuruta 2005, Tsuruta 2008]; cold-active protein tyrosine phosphatase [Tsuruta 2008]

Protein in Yersinia sp.: isoform YOP, comercial preparation [Welte 2005]; isoform YOP [McCain 2004]; studied in [Tabernero 2008, Liu 2008, Abdo 2008, Hengge 2015]
Reaction and mechanism in Yersinia sp.: [a protein]-tyrosine phosphate + H2O = [a protein]-tyrosine + phosphate (for both alkyl and aryl substrates, including the activated substrate 4-nitrophenyl phosphate with its particularly good leaving group, general acid catalysis in PTPs is highly efficient and fully neutralizes the leaving group in the transition state. Mutating the conserved aspartic acid to glutamine causes the expected reductions in rate of several orders of magnitude and loss of the basic limb in pH-rate profiles, kinetic isotope effects, general acid catalysis mechanism, overview) [Hengge 2015]
Natural substrates and products in Yersinia sp.: [a protein]-tyrosine phosphate + H2O -> [a protein]-tyrosine + phosphate [Hengge 2015]
Substrates and products in Yersinia sp.: 4-nitrophenyl phosphate + H2O -> 4-nitrophenol + phosphate [Welte 2005, McCain 2004, Liu 2008]; 6,8-difluoro-4-methylumbelliferyl phosphate + H2O -> 6,8-difluoro-4-methylumbelliferone + phosphate [Welte 2005]; insulin receptor phosphopeptide + H2O -> insulin receptor peptide + phosphate [Welte 2005]; phosphorylated p130Cas + H2O -> p130Cas + phosphate [Tabernero 2008]; in the YopH PTP catalytic mechanism, the active site Cys403 sits at the bottom of the pTyr-binding pocket, i.e., the active site, such that its Sgamma atom is poised 3 A from the phosphorus atom of the substrate ready for nucleophilic attack [Abdo 2008]; YopH is a classical PTP with a deep active site pocket suited for phosphotyrosine, that also efficiently hydrolyzes other phosphorylated phenols [Hengge 2015]
Inhibitors (-) in Yersinia sp.: 1-ethyl-6-methyl-3-phenyl-1H-pyrimido(5,4-e)(1,2,4)triazine-5,7-dione (covalent mode of action) [Welte 2005]; 2,2-dioxo-2,3-dihydro-2-OMEGA-16-benzo (1,2,3)oxathiazole-6-carboxylic acid (5-phenylsulfanyl-1H-benzoimidazol-2-ylmethyl)-amide (competitive, noncovalent mode of action) [Welte 2005]; disodium 3-(((4-methyl-3-(((2-methyl-5-((3-sulfonatophenyl)carbamoyl)phenyl)carbamoyl)amino)phenyl)carbonyl)amino)benzenesulfonate (suramin-derivative, 50% inhibition at 0.030 mM, reversible and competitive) [McCain 2004]; disodium 4-(((4-methyl-3-(((3-(((3-((2-methyl-5-((4-sulfonatophenyl)carbamoyl)phenyl)carbamoyl)phenyl)carbamoyl)amino)phenyl)carbonyl)amino)phenyl)carbonyl)amino)benzenesulfonate (suramin-derivative, 50% inhibition at 0.012mM, reversible and competitive) [McCain 2004]; disodium hydrogen (3-(((4-(((4-((3-(hydroxyphosphinato)phenyl)carbamoyl)phenyl)carbamoyl)amino)phenyl)carbonyl)amino)phenyl)phosphonate (suramin-derivative, 50% inhibition above 0.1 mM, reversible and competitive) [McCain 2004]; hexasodium 8,8'-(((2E)-1,4-dioxobut-2-ene-1,4-diyl)bis(iminobenzene-3,1-diylcarbonylimino(4-methylbenzene-3,1-diyl)carbonylimino))dinaphthalene-1,3,5-trisulfonate (suramin-derivative, 50% inhibition at 0.008mM, reversible and competitive) [McCain 2004]; hexasodium 8,8'-(benzene-1,3-diylbis(carbonyliminobenzene-3,1-diylcarbonylimino(4-methylbenzene-3,1-diyl)carbonylimino))dinaphthalene-1,3,5-trisulfonate (suramin-derivative, 50% inhibition at 0.0015M, reversible and competitive) [McCain 2004]; hexasodium 8-(((2'-(((3'-((4,6,8-trisulfonatonaphthalen-1-yl)carbamoyl)biphenyl-2-yl)carbamoyl)amino)biphenyl-4-yl)carbonyl)amino)naphthalene-1,3,5-trisulfonate (suramin-derivative, 50% inhibition at 0.020 mM, reversible and competitive) [McCain 2004]; hexasodium 8-(((3-methyl-4-(((3-(((3-((2-methyl-4-((4,6,8-trisulfonatonaphthalen-1-yl)carbamoyl)phenyl)carbamoyl)phenyl)carbamoyl)amino)phenyl)carbonyl)amino)phenyl)carbonyl)amino)naphthalene-1,3,5-trisulfonate (suramin-derivative, 50% inhibition at 0.007 mM, reversible and competitive) [McCain 2004]; hexasodium 8-(((3-methyl-4-(((4-(((4-((4-((4,6,8-trisulfonatonaphthalen-1-yl)carbamoyl)phenyl)carbamoyl)phenyl)carbamoyl)amino)phenyl)carbonyl)amino)phenyl)carbonyl)amino)naphthalene-1,3,5-trisulfonate (suramin-derivative, 50% inhibition at 0.0028mM, reversible and competitive) [McCain 2004]; hexasodium 8-(((4-(((3-(((3-((4-((4,6,8-trisulfonatonaphthalen-1-yl)carbamoyl)phenyl)carbamoyl)phenyl)carbamoyl)amino)phenyl)carbonyl)amino)phenyl)carbonyl)amino)naphthalene-1,3,5-trisulfonate (suramin-derivative, 50% inhibition at 0.002mM, reversible and competitive) [McCain 2004]
Inhibitors (-) in Yersinia sp.: hexasodium 8-(((4-(1-methylethyl)-3-(((3-(((3-((2-(1-methylethyl)-5-((4,5,8-trisulfonatonaphthalen-1-yl)carbamoyl)phenyl)carbamoyl)phenyl)carbamoyl)amino)phenyl)carbonyl)amino)phenyl)carbonyl)amino)naphthalene-1,4,5-trisulfonate (suramin-derivative, 50% inhibition at 0.013M, reversible and competitive) [McCain 2004]; hexasodium 8-(((4-ethyl-3-(((3-(((3-((2-ethyl-5-((4,5,8-trisulfonatonaphthalen-1-yl)carbamoyl)phenyl)carbamoyl)phenyl)carbamoyl)amino)phenyl)carbonyl)amino)phenyl)carbonyl)amino)naphthalene-1,4,5-trisulfonate (suramin-derivative, 50% inhibition at 0.011M, reversible and competitive) [McCain 2004]; hexasodium 8-(((4-tert-butyl-3-(((3-(((3-((2-tert-butyl-5-((4,5,8-trisulfonatonaphthalen-1-yl)carbamoyl)phenyl)carbamoyl)phenyl)carbamoyl)amino)phenyl)carbonyl)amino)phenyl)carbonyl)amino)naphthalene-1,4,5-trisulfonate (suramin-derivative, 50% inhibition of PTP1B at 0.013M, reversible and competitive) [McCain 2004]; hexasodium 8-([[2-(3-[[(3-[5-[(4,6,8-trisulfonatonaphthalen-1-yl)carbamoyl]-1H-benzimidazol-2-yl]phenyl)carbamoyl]amino]phenyl)-1H-benzimidazol-5-yl]carbonyl]amino)naphthalene-1,3,5-trisulfonate (suramin-derivative, 50% inhibition at 0.00009M, reversible and competitive) [McCain 2004]; N-(3-formylphenyl)-3-(((3-((3-formylphenyl)carbamoyl)phenyl)carbamoyl)amino)benzamide (suramin-derivative, 50% inhibition above 0.1 mM, reversible and competitive) [McCain 2004]; suramin (50% inhibition at 0.007M, reversible and competitive) [McCain 2004]; tetrasodium 2-(((2-(3-(((3-(5-((2,5-disulfonatophenyl)carbamoyl)-1H-benzimidazol-2-yl)phenyl)carbamoyl)amino)phenyl)-1H-benzimidazol-5-yl)carbonyl)amino)benzene-1,4-disulfonate (suramin-derivative, 50% inhibition at 0.0007mM, reversible and competitive) [McCain 2004]; tetrasodium 4,4'-(benzene-1,3-diylbis(carbonylimino))dinaphthalene-2,6-disulfonate (suramin-derivative, 50% inhibition above 0.1 mM, reversible and competitive) [McCain 2004]; tetrasodium 4,4'-(benzene-1,3-diylbis(carbonyliminobenzene-4,1-diylcarbonylimino))dinaphthalene-2,6-disulfonate (suramin-derivative, 50% inhibition at 0.045 mM, reversible and competitive) [McCain 2004]; tetrasodium 4-(((3-(((3,5-bis((4-sulfonatophenyl)carbamoyl)phenyl)carbamoyl)amino)-5-((4-sulfonatophenyl)carbamoyl)phenyl)carbonyl)amino)benzenesulfonate (suramin-derivative, 50% inhibition at 0.005mM, reversible and competitive) [McCain 2004]; tetrasodium 4-(((3-(((5-((4,8-disulfonatonaphthalen-1-yl)carbamoyl)-2-methylphenyl)carbamoyl)amino)-4-methylphenyl)carbonyl)amino)naphthalene-1,5-disulfonate (suramin-derivative, 50% inhibition at 0.0042 mM, reversible and competitive) [McCain 2004]
Inhibitors (-) in Yersinia sp.: phenyl vinyl sulfonate (phenyl vinyl sulfonate-mediated PTP inactivation is active site-directed and irreversible) [Liu 2008]; phenyl vinyl sulfone (phenyl vinyl sulfone-mediated PTP inactivation is active site-directed and irreversible) [Liu 2008]; (4-[(2S)-2-[(tert-butoxycarbonyl)amino]-3-methoxy-3-oxopropyl]phenyl)methaneseleninic acid (inactivates the PTPs, e.g. YopH, by covalent modification, binds at the active site Cys403, kinetics, overview) [Abdo 2008]; methyl 4-[(benzylseleninyl)methyl]-N-(tert-butoxycarbonyl)-L-phenylalaninate [Abdo 2008]; methyl N-(tert-butoxycarbonyl)-4-(hydroxymethyl)-L-phenylalaninate [Abdo 2008]; methyl N-(tert-butoxycarbonyl)-4-[(5R)-5-(methoxycarbonyl)-9,9-dimethyl-7-oxo-8-oxa-3-thia-2-selena-6-azadec-1-yl]-L-phenylalaninate [Abdo 2008]; molybdate (competitive inhibition) [Hengge 2015]; tungstate (competitive inhibition) [Hengge 2015]
KM in Yersinia sp.: 0.115 mM for 4,6,8-trimethyl-2-oxo-2H-chromen-7-yl dihydrogen phosphate (37°C, pH 6.9) [Welte 2005]; kinetic isotope effects. The active form of the substrate is the dianion [Hengge 2015]
kcat in Yersinia sp.: 36.7 s-1 for 4,6,8-trimethyl-2-oxo-2H-chromen-7-yl dihydrogen phosphate (37°C, pH 6.9) [Welte 2005]
Specific activity in Yersinia sp.: continuous and highly specific assay method based on substrate 6,8-difluoro-4-methylumbiliferyl phosphate [Welte 2005]
Function in Yersinia sp.: evolution (the enzyme is a member of the PTP superfamily. The Trp residue, W354 in YopH, is highly conserved in the PTP family and is one of the residues in the flexible loop that bears the general acid) [Hengge 2015]; phosphatases do not alter the transition state for phosphoryl transfer. Active site structure and WPD loop analysis [Hengge 2015]
Localisation in Yersinia sp.: cytoplasm [Tabernero 2008]
Variants in Yersinia sp.: 416AA (of PTPalpha, Km-value similar to wild-type, up to 2fold activation by NF506) [McCain 2004]; 529AA (of PTPalpha, Km-value similar to wild-type, up to 11.6fold activation by NF506) [McCain 2004]; G496V (of PTPalpha, 70% increase in Km-value, up to 13.5fold activation by NF506) [McCain 2004]; C403S (a catalytically inactive mutant YopH) [Abdo 2008]; D356N (site-directed mutagenesis, a general acid mutant, catalytically inactive mutant, altered kinetic isotopic effects compared to wild-type) [Hengge 2015]; R409K (site-directed mutagenesis, the kcat for the R409K mutant of YopH is lower by four orders of magnitude and kinetic isotopic effects resemble those for the general acid mutant D356N) [Hengge 2015]; W354A (site-directed mutagenesis, the more drastic mutation to alanine in this position (W354A) results in a further reduction in rate compared to W354F, a full flattening of the basic limb of the pH-rate profile, and kinetic isotopic effects that are consistent with total loss of general acid catalysis. The W354A mutant cannot be crystallized, but the kinetic and kinetic isotopic effect data suggest that the WPD loop positioning is more compromised than in mutant W354F, and not even partial neutralization of the leaving group is possible) [Hengge 2015]; W354F (site-directed mutagenesis, the mutation in YopH results in a decrease in kcat by two orders of magnitude, loss of the basic limb of the pH-rate profile, and kinetic isotopic effects consistent with the leaving group departing as the anion, the mutant hsows an impaired general acid catalysis. The WPD loop in this mutant is immobile, fixed in a quasi-open position that leaves the Asp 356 side chain too far from the active site to effectively protonate the leaving group. The intermediate position of the WPD-loop in the W354F mutant evidently permits an intervening water molecule, bridging the aspartic acid and the substrate, to partially neutralize the leaving group during 4-nitrophenyl phosphate catalysis. The W354F mutation in YopH reduces the binding affinity for tungstate by about 6fold) [Hengge 2015]
Subunits in Yersinia sp.: x * 33512, YopH PTP domain, residues 163-468, electrospray ion trap mass spectrometry [Abdo 2008]
Molecular weight in Yersinia sp.: 33512 Da (x * 33512, YopH PTP domain, residues 163-468, electrospray ion trap mass spectrometry) [Abdo 2008]
pH optimum in Yersinia sp.: 6 (assay at) [Abdo 2008]
Temperature optimum in Yersinia sp.: 25 °C (assay at) [Abdo 2008]
Crystal structure in Yersinia sp.: in complex with phenyl vinyl sulfonate or phenyl vinyl sulfone, hanging drop vapour diffusion method, using 25% (w/v) PEG3350, 100 mM NaCl, and 100 mM HEPES buffer (pH 7.0-8.0) [Liu 2008]
Cloning in Yersinia sp.: expressed in Escherichia coli [Liu 2008]
Names used in Yersinia sp.: protein tyrosine phosphatase [Tabernero 2008, Liu 2008, Abdo 2008, Hengge 2015]; PTP [Tabernero 2008, Liu 2008, Hengge 2015]; YopH [Tabernero 2008, Liu 2008, Abdo 2008, Hengge 2015]; protein-tyrosine phosphatase [Hengge 2015]

References:
[Tsuruta 2003] Tsuruta, H.; Aizono, Y. Catalytic efficiency and some structural properties of cold-active protein-tyrosine-phosphatase (2003), J. Biochem., 133, 225-230.
[Welte 2005] Welte, S.; Baringhaus, K.H.; Schmider, W.; Mueller, G.; Petry, S.; Tennagels, N. 6,8-Difluoro-4-methylumbiliferyl phosphate: a fluorogenic substrate for protein tyrosine phosphatases (2005), Anal. Biochem., 338, 32-38.
[Tsuruta 2004] Tsuruta, H.; Tamura, J.; Yamagata, H.; Aizono, Y. Specification of amino acid residues essential for the catalytic reaction of cold-active protein-tyrosine phosphatase of a psychrophile, Shewanella sp. (2004), Biosci. Biotechnol. Biochem., 68, 440-443.
[Tsuruta 2005] Tsuruta, H.; Mikami, B.; Aizono, Y. Crystal structure of cold-active protein-tyrosine phosphatase from a psychrophile, Shewanella sp (2005), J. Biochem., 137, 69-77.
[McCain 2004] McCain, D.F.; Wu, L.; Nickel, P.; Kassack, M.U.; Kreimeyer, A.; Gagliardi, A.; Collins, D.C.; Zhang, Z.Y. Suramin derivatives as inhibitors and activators of protein-tyrosine phosphatases (2004), J. Biol. Chem., 279, 14713-14725.
[Tsuruta 2008] Tsuruta, H.; Mikami, B.; Yamamoto, C.; Yamagata, H. The role of group bulkiness in the catalytic activity of psychrophile cold-active protein tyrosine phosphatase (2008), FEBS J., 275, 4317-4328.
[Tabernero 2008] Tabernero, L.; Aricescu, A.R.; Jones, E.Y.; Szedlacsek, S.E. Protein tyrosine phosphatases: structure-function relationships (2008), FEBS J., 275, 867-882.
[Liu 2008] Liu, S.; Zhou, B.; Yang, H.; He, Y.; Jiang, Z.X.; Kumar, S.; Wu, L.; Zhang, Z.Y. Aryl vinyl sulfonates and sulfones as active site-directed and mechanism-based probes for protein tyrosine phosphatases (2008), J. Am. Chem. Soc., 130, 8251-8260.
[Abdo 2008] Abdo, M.; Liu, S.; Zhou, B.; Walls, C.D.; Wu, L.; Knapp, S.; Zhang, Z.Y. Seleninate in place of phosphate: irreversible inhibition of protein tyrosine phosphatases (2008), J. Am. Chem. Soc., 130, 13196-13197.
[Hengge 2015] Hengge, A.C. Kinetic isotope effects in the characterization of catalysis by protein tyrosine phosphatases (2015), Biochim. Biophys. Acta, 1854, 1768-1775 .
[Yun 2018] Yun, H.Y.; Lee, J.; Kim, H.; Ryu, H.; Shin, H.C.; Oh, B.H.; Ku, B.; Kim, S.J. Structural study reveals the temperature-dependent conformational flexibility of Tk-PTP, a protein tyrosine phosphatase from Thermococcus kodakaraensis KOD1 (2018), PLoS ONE, 13, e0197635 .